Ethionamide
Homo sapiens, Comparative Toxicogenomics Database, MeSH D005000

Ethionamide results in decreased expression of mRNA:
- ACE2 (PMID 32808185)

Interactions in context:
- FMO2 protein results in increased oxidation of Ethionamide (PMID 26062974)
- Ethionamide inhibits the reaction [Arsenic Trioxide results in increased expression of GCLM mRNA] (PMID 26708503)
- Ethionamide inhibits the reaction [Arsenic Trioxide results in increased expression of HMOX1 mRNA] (PMID 26708503)
- KEAP1 mRNA inhibits the reaction [Ethionamide results in increased susceptibility to Arsenic Trioxide] (PMID 26708503)
- NFE2L2 mRNA promotes the reaction [Ethionamide results in increased susceptibility to Arsenic Trioxide] (PMID 26708503)
- Ethionamide inhibits the reaction [Arsenic Trioxide results in increased expression of SRXN1 mRNA] (PMID 26708503)

Effects on cell and tissue processes:
- Ethionamide promotes the reaction [Arsenic Trioxide results in increased negative regulation of mitotic cell cycle], in Monocytes, Cell Line, Tumor (PMID 26708503)
- Ethionamide promotes the reaction [Arsenic Trioxide results in increased positive regulation of cell death], in Monocytes, Cell Line, Tumor (PMID 26708503)
- Ethionamide promotes the reaction [Arsenic Trioxide results in increased positive regulation of cell death], in U937 Cells (PMID 26708503)
- Ethionamide results in increased positive regulation of cell death, in Monocytes, Cell Line, Tumor (PMID 26708503)
- KEAP1 mRNA inhibits the reaction [Ethionamide promotes the reaction [Arsenic Trioxide results in increased positive regulation of cell death]], in Monocytes, Cell Line, Tumor (PMID 26708503)
- NFE2L2 mRNA promotes the reaction [Ethionamide promotes the reaction [Arsenic Trioxide results in increased positive regulation of cell death]], in Monocytes, Cell Line, Tumor (PMID 26708503)
